slc44a4 (ZFIN:ZDB-GENE-040426-1371)
GO-CAM causal activity model. Organism: Danio rerio.

Annotated activities:
- slc44a4 acts causally upstream of or within otolith development [PMID 28013291]